Relations of Homo sapiens YWHAG in Comparative Toxicogenomics Database, through Pathway Commons
Pathway Commons computed the links between genes from records about chemicals. Many just mean that two genes share a chemical or a treatment in the cited papers.

YWHAG has its expression controlled by NAT10 [PMID 35877022]; TP53 [PMID 19946333].
YWHAG has its state changed by FLOT1 [PMID 22669515, 25895662]; FLOT2 [PMID 22669515, 25895662]; METAP1; METAP2.
YWHAG is affected by (-)-epigallocatechin 3-gallate [PMID 22079256]; 17beta-estradiol [PMID 22574217, 31614463]; 3,3',5,5'-tetrabromobisphenol A [PMID 31675489]; 4,4'-sulfonyldiphenol [PMID 34186270]; Arsenic [PMID 25304211]; Arsenic Trioxide [PMID 19364129]; Bisphenol B [PMID 34186270]; Copper [PMID 30911355]; FR900359 [PMID 37730182]; Lactic Acid [PMID 30851411]; acrylamide [PMID 32763439]; aristolochic acid A [PMID 33212167]; benzo[a]pyrene [PMID 19770486, 27901495, 31255691]; bisphenol A [PMID 34186270, 37567409]; bisphenol F [PMID 34186270]; cadmium dichloride [PMID 24527689]; caffeine [PMID 31195006, 35688186]; chelator [PMID 30911355]; copper(II) sulfate [PMID 19549813]; dibenzo[a,l]pyrene [PMID 31255691]; fumagillin [PMID 14534293]; ivermectin [PMID 32959892]; lead(0) [PMID 28903495]; microcystin RR [PMID 19111056]; paracetamol [PMID 21420995].
YWHAG is affected by potassium chromate [PMID 22079256]; silicon dioxide [PMID 25895662]; thapsigargin [PMID 22378314]; tunicamycin [PMID 22378314].